cell division

Organism: Homo sapiens
Source: Reactome R-HSA-68884; GO: mitotic cytokinesis (GO:0000281)

In this final phase of mitosis, new membranes are formed around two sets of chromatids and two daughter cells are formed. The chromosomes and the spindle fibers disperse, and the fiber ring around the center of the cell, composed of actin, contracts, pinching the cell into two daughter cells.

Part of: M Phase
Sub-pathways:
- Cohesin Loading onto Chromatin

Steps (the source gives no order):

(1) Regulation of KIF20A (MKL2) by phosphorylation
Inputs: ATP + KIF20A
Outputs: ADP + p-S528-KIF20A
Takes place in: nucleoplasm
Catalysed by: p-T210-PLK1, protein serine/threonine kinase activity (EC 2.7.11.-)
The polo-like kinase PLK1 phosphorylates KIF20A (also known as MKLP2 i.e. mitotic kinesin-like protein 2) on serine residue S528.
Where:
  p-S528-KIF20A: with O-phospho-L-serine at 528
  p-T210-PLK1: with O-phospho-L-threonine at 210
Evidence (PubMed): 12939256

(2) Regulation of KIF23 (MKLP1) by phosphorylation
Inputs: KIF23 + 2 ATP
Outputs: 2 ADP + p-S911,S912-KIF23
Takes place in: nucleoplasm
Catalysed by: p-T210-PLK1, protein serine/threonine kinase activity (EC 2.7.11.-)
The polo-like kinase PLK1 phosphorylates KIF23 (also known as MKLP1 i.e. mitotic kinesin-like protein 1) on serine residues S911 and S912.
Where:
  p-S911,S912-KIF23: with O-phospho-L-serine at 911, O-phospho-L-serine at 912
Evidence (PubMed): 15199097

Participating genes (sub-pathways included) (13): KIF20A, KIF23, MAU2, NIPBL, PDS5A, PDS5B, PLK1, RAD21, SMC1A, SMC3, STAG1, STAG2, WAPL